Relations of Homo sapiens KIF5B in Comparative Toxicogenomics Database, through Pathway Commons
Gene-to-gene relations here were derived automatically, often by joining two papers through a shared chemical. They need not mean that one gene acts on the other.

KIF5B has its expression controlled by FGF2 [PMID 37664457].
KIF5B is affected by 17beta-hydroxy-17-methylestra-4,9,11-trien-3-one [PMID 17220478]; 4,4'-sulfonyldiphenol [PMID 31945527]; FR900359 [PMID 37730182]; Resveratrol [PMID 23557933]; Vitamin E [PMID 19244175]; all-trans-retinoic acid [PMID 33167477]; benzo[a]pyrene [PMID 27901495]; bisphenol A [PMID 31629898, 37567409]; copper(II) sulfate [PMID 19549813]; cyclosporin A [PMID 20106945, 27989131]; dicrotophos [PMID 28302478]; ivermectin [PMID 32959892]; nickel atom [PMID 24768652, 25583101]; perfluorooctane-1-sulfonic acid [PMID 27153767]; phenobarbital [PMID 19159669]; phenol red [PMID 31629898]; ribonucleotide; tamoxifen [PMID 14699072]; valproic acid [PMID 23179753, 25979313, 27188386].
KIF5B is in a complex with NDRG1.